MNXR96058: Transport of L-Asparagine into the cell and efflux of L-Phenylalanine out of the cell by LAT2 on the basolateral surfaces of kidney and intestine and Amino Acid-Polyamine-Organocation (APC)

Reaction: L-asparagine (MNXM1107821) [side 1] + L-phenylalanine (MNXM741664) [side 2] = L-asparagine (MNXM1107821) [side 2] + L-phenylalanine (MNXM741664) [side 1]
Mass and charge balanced. Transport between compartments.
Compounds:
- L-asparagine (MNXM1107821; chebi:58048), C4H8N2O3, charge 0, SMILES NC(=O)C[C@H]([NH3+])C(=O)[O-]
- L-phenylalanine (MNXM741664; chebi:58095), C9H11NO2, charge 0, SMILES [NH3+][C@@H](CC1=CC=CC=C1)C(=O)[O-]
EC numbers: 2.A.3.8.1

The same reaction in each source database:
- BiGG ASNPHELAT2tc (Transport of L-Asparagine into the cell and efflux of L-Phenylalanine out of the cell by LAT2 on the basolateral surfaces of kidney and intestine and Amino Acid-Polyamine-Organocation (APC)): L-Asparagine [cytosol] + L-Phenylalanine [extracellular] = L-Phenylalanine [cytosol] + L-Asparagine [extracellular]
- VMH ASNPHELAT2tc: L-asparagine [extracellular] + L-phenylalanine [cytosol] => L-asparagine [cytosol] + L-phenylalanine [extracellular]
- VMH r1622: L-asparagine [cytosol] + L-phenylalanine [extracellular] => L-asparagine [extracellular] + L-phenylalanine [cytosol]
